Gitoxin (cpd05763) in ModelSEED biochemistry

formula C41H64O14, charge 0, mass 780.0; SMILES C[C@H]1O[C@@H](O[C@H]2[C@@H](O)C[C@H](O[C@H]3[C@@H](O)C[C@H](O[C@H]4CC[C@@]5(C)[C@H](CC[C@@H]6[C@@H]5CC[C@]5(C)[C@@H](C7=CC(=O)OC7)[C@@H](O)C[C@]65O)C4)O[C@@H]3C)O[C@@H]2C)C[C@H](O)[C@@H]1O; InChIKey LKRDZKPBAOKJBT-CNPIRKNPSA-N

Synonyms: Gitoxigenin 3-O-tridigitoxoside; gitoxigenin 3-O-tridigitoxoside

KEGG C08866; MetaCyc CPD-22578

Formed in:
- O2 + Digitoxin + Reduced flavin <=> H2O + H+ + Gitoxin + Flavin (rxn57705)
Consumed in:
- UDP-glucose + Gitoxin <=> UDP + H+ + purpurea glycoside B (rxn60649)